# ArgR regulon

Organism: Arthrobacter chlorophenolicus A6
Source: RegPrecise 3
Regulator type: Transcription factor
Regulation mode: repressor (activator)
Size: 8 genes in 1 operons
Method: comparative genomics reconstruction; positions are relative to the first gene's start codon

Regulated operons:
Operon argC-argJ-argB-argD-argF-argR-argG-argH
  Sites: ATGCATAAGTATCGGT at -49 (score 4); ATGCATAAATATTGTT at -29 (score 3.6)
  argC (Achl_1497): N-acetyl-gamma-glutamyl-phosphate reductase (EC 1.2.1.38)
  argJ (Achl_1498): Glutamate N-acetyltransferase (EC 2.3.1.35) / N-acetylglutamate synthase (EC 2.3.1.1)
  argB (Achl_1499): Acetylglutamate kinase (EC 2.7.2.8)
  argD (Achl_1500): Acetylornithine aminotransferase (EC 2.6.1.11) / N-succinyl-L,L-diaminopimelate aminotransferase (EC 2.6.1.17)
  argF (Achl_1501): Ornithine carbamoyltransferase (EC 2.1.3.3)
  argR (Achl_1502): Arginine metabolism transcriptional regulator ArgR, ArgR family
  argG (Achl_1503): Argininosuccinate synthase (EC 6.3.4.5)
  argH (Achl_1504): Argininosuccinate lyase (EC 4.3.2.1)

Biological process: Arginine biosynthesis
Effector: Arginine
Regulator family: ArgR
Regulator locus tag: Achl_1502
Regulog: ArgR - Micrococcineae
